Map2k5 (MGI:MGI:1346345)
Organism: Mus musculus
Type: Gene Ontology causal activity model

Annotated activities:
- Map2k5 acts causally upstream of or within heart development (results in development of bulbus cordis) [mutant phenotype: PMID 15601854]
- Map2k5 acts causally upstream of or within heart development (results in development of atrioventricular canal) [mutant phenotype: PMID 15601854]
- Map2k5 acts causally upstream of or within heart development (results in development of interatrial septum) [mutant phenotype: PMID 15601854]
- Map2k5 acts causally upstream of or within heart development (results in development of outflow tract) [mutant phenotype: PMID 15601854]
- Map2k5 acts causally upstream of or within MAPK cascade (occurs in fibroblast) [mutant phenotype: PMID 15601854]
Other statements:
- Map2k5 (located in spindle) [direct assay: PMID 15509711]